microRNA: hsa-miR-4520-5p
Species: Homo sapiens
Database: miRTarBase
Content: experimentally tested microRNA to target interactions; genes are those of the organism named

Weak evidence from HITS-CLIP, PMID 19536157 (1):
- ALDH5A1 (aldehyde dehydrogenase 5 family member A1)

Weak evidence from HITS-CLIP, PMID 23824327 (2):
CLMP, ADAM9

Weak evidence from HITS-CLIP, PMID 27418678 (1):
EOGT

Weak evidence from PAR-CLIP, PMID 23446348 (1):
RNF11

Weak evidence from PAR-CLIP, PMID 23592263 (2):
- RRM2 (ribonucleotide reductase regulatory subunit M2)
- BCL7B (BAF chromatin remodeling complex subunit BCL7B)

Weak evidence from PAR-CLIP, PMID 26701625 (2):
LMNB2 SMTN
